OptFlux repository model iAL1006: Tryptophan metabolism
Organism: an organism that the file does not name
3 reactions and 4 genes.

- 2 H2O_H2O + indole-3-acetonitrile_C10H8N2 → NH3_H3N + indole-3-acetate_C10H9NO2 in the cytosol. 3-indoleacetonitrile aminohydrolase (EC 3.5.5.1), encoded by Pc22g05380 or Pc22g01470.
- O2_O2 + 3-hydroxyanthranilate_C7H7NO3 → 2-amino-3-carboxymuconate semialdehyde_C7H7NO5 in the cytosol. 3-hydroxyanthranilate:oxygen 3,4-oxidoreductase (decyclizing) (EC 1.13.11.6), encoded by Pc20g09330 or Pc20g02370.
- H2O_H2O + indole-3-acetonitrile_C10H8N2 → indole-3-acetamide_C10H10N2O in the cytosol. indole-3-acetamide hydro-lyase (EC 4.2.1.84), no gene assigned.

Genes: Pc22g05380, Pc22g01470, Pc20g09330, Pc20g02370